An enzyme

[Reaction]
- benzaldehyde + NADP+ + H2O = benzoate + NADPH + 2 H+

[Reactions in KEGG]
- p-Tolualdehyde + NADP+ + H2O <=> Toluate + NADPH + H+ (R05289)
- 2-Methylbenzaldehyde + NADP+ + H2O <=> o-Toluate + NADPH + H+ (R05663)
- 3-Methylbenzaldehyde + NADP+ + H2O <=> m-Methylbenzoate + NADPH + H+ (R05664)
- 4-Hydroxybenzaldehyde + NADP+ + H2O <=> 4-Hydroxybenzoate + NADPH + H+ (R01294)
- 3-Hydroxybenzaldehyde + NADP+ + H2O <=> 3-Hydroxybenzoate + NADPH + H+ (R07666)
- Benzaldehyde + NADP+ + H2O <=> Benzoate + NADPH + H+ (R01420)

[Substrates]
- benzaldehyde; NADP+; H2O

[Products]
- benzoate; NADPH; H+

[Pathways]
- Xylene degradation (map00622)
- Toluene degradation (map00623)
- Aminobenzoate degradation (map00627)
- Metabolic pathways (map01100)
- Microbial metabolism in diverse environments (map01120)

Name of this enzyme: benzaldehyde dehydrogenase (NADP+)
EC 1.2.1.7
Class: Oxidoreductases > Acting on the aldehyde or oxo group of donors > With NAD+ or NADP+ as acceptor
Systematic name: benzaldehyde:NADP+ oxidoreductase
Also called: NADP+-linked benzaldehyde dehydrogenase; benzaldehyde dehydrogenase (NADP+)

[History]
- EC 1.2.1.7 created 1961

[References]
- GUNSALUS CF et al. The enzymatic conversion of mandelic acid to benzoic acid. III. Fractionation and properties of the soluble enzymes. J Bacteriol 66:548-53 (1953) PMID:13108854
- Stachow CS et al. Purification and properties of nicotinamide adenine dinucleotide phosphate-specific benzaldehyde dehydrogenase from Pseudomonas. J Biol Chem 242:5294-300 (1967) PMID:4383635
